Isosulfan blue (USAN)
KEGG drug D04634
Also called: Lymphazurin (TN)

[Properties]
- Formula: C27H31N2O6S2. Na
- Exact mass: 566.1521
- Mol weight: 566.67

[Efficacy]
- Diagnostic aid (lymphangiography)

[Comment]
- Product: D04634<US>

[Cross-references]
- CAS: 68238-36-8
- PubChem: 47206477
- LigandBox: D04634
- J-GLOBAL: J18.919G
